para-Nitrosodiphenylamine
KEGG compound C19479
Also called: 4-Nitroso-N-phenyl-benzenamine

Properties:
* Formula: C12H10N2O
* Exact mass: 198.0793
* Mol weight: 198.22

Cross-references:
* CAS: 156-10-5
* PubChem: 124490151
* ChEBI: 82509
